A lipid-related gene of Arabidopsis thaliana (LIPID MAPS Proteome Database).

Summary: Encodes lhcb1.1 a component of the LHCIIb light harvesting complex associated with photosystem II.
Cofactor: Note=Binds at least 14 chlorophylls (8 Chl-a and 6 Chl-b) and carotenoids such as lutein and neoxanthin. {ECO:0000250};
Function: The light-harvesting complex (LHC) functions as a light receptor, it captures and delivers excitation energy to photosystems with which it is closely associated.
Ptm: Photoregulated by reversible phosphorylation of its threonine residues. {ECO:0000250}.
Similarity: Belongs to the light-harvesting chlorophyll a/b- binding (LHC) protein family. {ECO:0000305}.
Subcellular Location: Plastid, chloroplast thylakoid membrane; Multi-pass membrane protein.
Subunit: The LHC complex consists of chlorophyll a-b binding proteins. Interacts (via T14 domain) with LTD. Interacts with CAO/cpSRP43 during its post-translational targeting to the thylakoid. {ECO:0000269 PubMed:18621669, ECO:0000269 PubMed:21505433}.

Together, these records describe CAB2, chlorophyll A/B-binding protein 2 (Arabidopsis thaliana).